Caption: Gene expression, proteome, and metabolome contrasts in young and immature tissues, assigned to the central carbon metabolism. Gene expression and proteomics data are provided as log2FC (fold change) but for clarity of the figure only provided if either proteome or transcriptome changed by more than logFC of 0.5. Metabolite data is provided as concentration fold change. Omics data are highlighted in green, red, and yellow. Green: Increase in gene expression, protein accumulation, or in metabolite concentration in mature tissues compared to immature tissues. Red: Decrease in gene expression, in protein accumulation, or in metabolite concentration in mature tissues compared to immature tissues. Yellow: Up and down regulation of genes/enzymes that characterize isoforms in different tissues and organelles. Gray: No statistically significant difference between tissues. Numbers refer to enzymatic step reactions. Numbers (1–34) refers to enzymatic step reactions. 1, hexokinase; 2, glucose-6-phosphate isomerase; 3, glyceraldehyde 3-phosphate dehydrogenase (cytosolic and plastidial isoforms); 4, enolase (cytosolic and plastidial isoforms); 5, pyruvate kinase (cytosolic and plastidial isoforms); 6, pyruvate dehydrogenase complex; 7, citrate synthase (microchondrial and glyoxomal isoforms); 8, isocitrate dehydrogenase (mitochondrial); 9, malate dehydrohenase (mitochondrial, plastidic, glyoxysomal and cytosolic isoforms); 10, nitrate reductase; 11, glutamine synthetase; 12, glutamate synthase; 13, ribose 5-phosphate isomerase; 14, histidyl-tRNA synthetase; 15, 2-oxoglutarate aminotransferase; 16, glycine hydroxymethyltransferase; 17, tryptophan synthase; 18,transaminase; 19, aromatic amino acid aminotransferases; 20, peroxidase; 21, branched-chain amino acid aminotransferase; 22, valyl-tRNA synthetase; 23, aminoacyl-tRNA synthetase family protein; 23, alanine aminotransferase; 24, aldehyde dehydrogenase; 25, acetyl-CoA synthetase (acetate-CoA ligase); 26, fatty acid synthase (acyl-ACP synthases); 27, aspartate aminotransferase; 28, asparagine synthetase; 29, threonine synthase, threonyl-tRNA synthetase; 30, branched-chain amino acid aminotransferase; 31, isoleucyl-tRNA synthetase; 32, diaminopimelate decarboxylase; 33, glycosyl hydrolase family; 34, cellulose synthase; 35, Rubisco (carboxylation). Some steps were omitted for the sake of simplicity.
Paper: Metabolic Reconstruction of Setaria italica: A Systems Biology Approach for Integrating Tissue-Specific Omics and Pathway Analysis of Bioenergy Grasses. Cristiana G. de Oliveira Dal'Molin, et al. Front Plant Sci. 2016;7:1138. PMC4978736, F2
Pathway figure: Gene expression, proteome, and metabolome contrasts in young and immature tissues, assigned to the central carbon metabolism
